Organism: Homo sapiens
Category: Metabolite Pathway / Metabolic

Compounds and other labels in the diagram
Amino acids; Peptide; Protein

Pathway: CIGB-258 peptide Drug Metabolism (SMP0129997)